proatranorin VI (cpd47005) in ModelSEED biochemistry

formula C18H17O9, charge -1, mass 377.327; SMILES Cc1cc(OC(=O)c2c(C)cc(O)c(C(O)O)c2O)c(C)c(O)c1C(=O)[O-]; InChIKey MTRYWECJLQKPSX-UHFFFAOYSA-M

MetaCyc CPD-25215

Formed in:
- O2 + Reduced flavin + proatranorin II <=> H2O + H+ + Flavin + proatranorin VI (rxn59064)
Consumed in:
- proatranorin VI => H2O + proatranorin III (rxn59971)